Possible Homo sapiens genes, matched automatically to the figure's text: IRS1, IRS2, CYP2E1, XBP1, APAF1, ATF4, BCL2, TRAF2

Caption: ERS and oxidative stress in patients with NAFLD and the generation and crosstalk of ROS signalling connecting these pathways. Excess accumulation of FFAs in hepatocytes induces ERS and oxidative stress, both of which are linked by ROS and Ca2+. a) When the UPR reaction fails to solve protein errors or unfolding, the ERS response may be delayed or insufficient, and hepatocyte apoptosis may be induced by ER and mitochondrial stress responses or other independent pathways. b) ROS and oxidative stress disrupt ER function, and Ca2+ release from the ER depends on ROS. Excess Ca2+ induces OMM permeabilization, which in turn increases mitochondrial ROS release. The increases in ROS levels will further increase intracellular Ca2+ levels. c) In this complex situation, ERS can induce apoptosis through a number of mechanisms, including mitochondrial damage leading to the production of apoptotic factors, cytochrome release, apoptotic body formation, and sequential activation of caspase-9 and caspase-3. IRE-1 recruits TRAF-2 to activate ASK-1 and JNK in a potential proapoptotic pathway that is further maintained by ROS or caspase-12. Activation of PERK and ATF6 (p90) leads to activation of ATF4 and ATF6, respectively (nuclear translocation of p50), and upregulation of CHOP expression, which inhibits Bcl-2 expression and promotes apoptosis
Paper: Mutual interaction between endoplasmic reticulum and mitochondria in nonalcoholic fatty liver disease. Jin Wang, et al. Lipids Health Dis. 2020;19:72. PMC7155254, F4
Pathway figure: ERS and oxidative stress in patients with NAFLD and the generation and crosstalk of ROS signalling connecting these pathways
